A human disease entry

[Genes]
- AVPR2 (arginine vasopressin receptor 2)

[Pathways]
- Neuroactive ligand-receptor interaction (hsa04080)
- Vasopressin-regulated water reabsorption (hsa04962)

[Networks]
- Hormone/cytokine signaling (nt06325)

This disease is Nephrogenic syndrome of inappropriate antidiuresis.
KEGG disease H01294
Category: Endocrine and metabolic disease

Nephrogenic syndrome of inappropriate antidiuresis (NSIAD) is a disorder of water balance caused by gain of function mutation of arginine vasopressin receptor type 2 (AVPR2) resulting in free water reabsorption and episodes of hyponatremia.

[Parent group]
- Syndrome of inappropriate antidiuretic hormone secretion
- Disorders of antidiuretic hormone (ADH) secretion

[Classification]
- Human diseases in ICD-11 classification > 05 Endocrine, nutritional or metabolic diseases > Endocrine diseases > Disorders of the pituitary hormone system > 5A60  Hyperfunction of pituitary gland
- Pathway-based classification of diseases > Endocrine system > nt06325  Hormone/cytokine signaling

[Cross-references]
- ICD-11: 5A60.20
- MeSH: C564491
- OMIM: 300539

[References]
- Vandergheynst F et al. Long-term treatment of hyponatremic patients with nephrogenic syndrome of inappropriate antidiuresis: personal experience and review of published case reports. Nephron Clin Pract 120:c168-72 (2012) doi:10.1159/000338539
- Feldman BJ et al. Nephrogenic syndrome of inappropriate antidiuresis. N Engl J Med 352:1884-90 (2005) doi:10.1056/NEJMoa042743
